Defective regulation of TLR7 by endogenous ligand

Organism: Homo sapiens
Source: Reactome R-HSA-9824856

Activation of innate immune receptors including Toll-like receptors (TLRs) by pathogen-associated molecular patterns (PAMPs) is crucial in the host defense against microbial infections. On the other hand, these receptors are also activated by diverse molecules of host-cell origin. These molecules are known as damage-associated molecular patterns (DAMPs). This Reactome module describes defects in activation of TLRs by the endogenous ligands.
DAMPs are released from necrotic cells or secreted from activated cells in response to tissue damage to mediate tissue repair by promoting inflammatory responses (reviewed by Piccinini AM et al., 2010; Gong T et al., 2020; Zindel LJ et al., 2020). However, DAMPs have also been implicated in the pathogenesis of many inflammatory and autoimmune diseases, including rheumatoid arthritis (RA), systemic lupus erythematosus (SLE), and atherosclerosis (Duffy L & O’Reilly SC 2016; Fukuda D et al., 2019; Gong T et al., 2020; Liu J et al., 2022). There is a correlation between high level of endogenous TLR ligands and different chronic inflammatory conditions in human subjects and mouse models (Duvvuri B & Lood C et al., 2019; Negishi H et al., 2019; Punnanitinont A et al., 2022). The mechanism underlying the switch from DAMPs that initiate controlled tissue repair, to those that mediate chronic, uncontrolled inflammation is still unclear. Studies suggest that an abnormal increase in protein citrullination is involved in disease pathophysiology (Anzilotti C et al., 2010; Sanchez-Pernaute O et al., 2013; Sokolove J et al., 2011; Sharma P et al., 2012; Olsen I et al., 2018). Moreover, gene polymorphisms within TLRs may predispose to the abnormal inflammatory responses associated with chronic diseases including autoimmune diseases (Devarapu SK & Anders HJ 2018; Zhang Y et al., 2021). For example, polymorphisms that increase expression of TLR7 are associated with a higher risk of SLE (reviewed in Fillatreau S et al., 2021). Further, inherited genetic variations can promote autoimmune responses. For example, TLR7 Y264H was identified as a gain-of-function mutation in a patient with SLE (Brown GJ et al., 2022). TLR7 Y264H exhibited enhanced affinity to endogenous guanosine-containing ligands (Brown GJ et al., 2022).
PMID: 30905257, 36591307, 29963294, 35477763, 31694883, 31558839, 20954191, 33981318, 23234648, 35619184, 19540364, 27579291, 20706656, 31675482, 23028349, 33339987, 30941136, 29650017

Part of: Defects in Toll-like Receptor Cascades

Steps:

Reaction 1: G or G analog binds C-ter TLR7 GoF variant
Equation: C-ter TLR7 variant dimer [endolysosome membrane] + G analog [endolysosome lumen] → TLR7 variant:G analog [endolysosome membrane]
Under normal physiological conditions, Toll-like receptor 7 (TLR7) detects uridine (U)-rich ssRNA sequences from the viral genomes including lentivirus (human immunodeficiency virus-1, HIV-1) and betacoronavirus (severe acute respiratory syndrome-associated coronavirus type 1, SARS-CoV-1 and SARS-CoV-2) (Heil F et al. 2004; Li Y et al. 2013; Campbell GR et al. 2021). TLR7 also responds to endogenous immune complexes containing self-ssRNA (Vollmer J et al., 2005; Hung T et al., 2015; Lee J et al., 2022; reviewed by Mu X et al., 2016). TLR7 may also sense small endogenous molecules such as guanosine (G), 2',3'-cyclic GMP, deoxyguanosine (dG) or 8-hydroxy-2'-deoxyguanosine (8-OHdG) (Zhang Z et al., 2016, 2018; Shibata T et al., 2016; Davenne T et al., 2020). Dysregulation of TLR7-mediated response to self-ligands may lead to an aberrant B cell signaling which is associated with the pathogenesis of autoantibody driven autoimmune diseases such as systemic lupus erythematosus (SLE) (Green NM et al., 2012; Sakata K et al., 2018). Whole-exome sequencing (WES) analysis of patients with SLE identified several TLR7 variants: R28G, Y264H and F507L (Brown GJ et al., 2022). Structural insights suggest that TLR Y264H exhibits enhanced affinity to G and 2',3'-cGMP. Thermodynamic integration method further confirmed the enhanced binding affinity of TLR Y264H to G by estimating free energy based on the molecular dynamics simulation (Brown GJ et al., 2022). Immunoblotting detected increased protein expression levels of TLR7 and MyD88 in peripheral blood mononuclear cells (PBMC) isolated from the patient with SLE carrying the Y264H variant. Enhanced NF-κappa-B activity and type I IFN responses were observed in PBMC from this SLE-patient. When introduced in mice, TLR7 Y264H induced sustained TLR7 activation triggering aberrant B cell function. Mice carrying TLR7 Y264H developed phenotypic abnormalities resembling a human SLE. In mouse macrophage RAW264. 7 cells, overexpression of TLR7 Y264H and TLR7 F507L enhanced NF-kappa-B activation in response to 2',3'-cyclic GMP, while TLR7 R28G was activated after stimulation with G in the presence of ssRNA (Brown GJ et al., 2022).
This Reactome event shows enhanced binding of G and G analogs to gain-of-function TLR7 variants associated with SLE.
Where:
  C-ter TLR7 variant dimer = any of C-ter TLR7 F507L dimer, C-ter TLR7 Y264H dimer
  C-ter TLR7 F507L dimer = complex of 2 TLR7(?-1049) F507L
  C-ter TLR7 Y264H dimer = complex of 2 TLR7(?-1049) Y264H
  G analog = any of 2',3'-cyclic GMP, Gua-Rib, 8-OHdG, dG
  Gua-Rib = guanosine
  8-OHdG = 8-hydroxy-2'-deoxyguanosine
  dG = 2'-deoxyguanosine
  TLR7 variant:G analog = complex of C-ter TLR7 variant dimer, G analog
PMID: 35477763, 31608988, 14976262, 16330816, 30566863, 27742543, 33718825, 26382853, 26489884, 27769507, 35730566, 23019335, 30210502

Members (1): TLR7